Pathway figure: Influence of adipose tissue on thyroid cancer cells
Paper: Mechanistic Aspects of Inflammation and Oxidative Stress and Their Association With Thyroid Cancer Risk. Bo‐Tao Zhang, et al. Cancer Med. 2025 Jul;14(13). PMC12230506, F1
Text mining of the figure suggests these Homo sapiens genes: TSC2, MTOR, STAT3

Caption: The influence of adipose tissue on thyroid cancer cells. (A) The pro‐inflammatory cytokines secreted by macrophages are involved in the pathogenesis of thyroid cancer. (B) Adipokines produced by adipose tissue interact with their receptors to modulate signaling pathways in thyroid cancer
